RES 701-1
Rattus norvegicus, Comparative Toxicogenomics Database, MeSH C087120

Interactions in context:
- RES 701-1 inhibits the reaction [EDN1 protein results in decreased secretion of NPY protein] (PMID 12234805)
